Ligand: (+)-cyclazosin
Type: synthetic organic

Targets:
- α1A-adrenoceptor [ADRA1A] (antagonist; pKi 7.9-8.9; human; PMID 8917649, 32608144)
- α1B-adrenoceptor [ADRA1B] (antagonist, inverse agonist; pKi 8.7-9.9; human; PMID 8917649, 32608144)
- α1D-adrenoceptor [Adra1d] (antagonist, inverse agonist; pKi 7.6; rat; PMID 8917649)
- α1D-adrenoceptor [ADRA1D] (antagonist, inverse agonist; pKi 8.5-9.9; human; PMID 8917649, 32608144)